Source: MetaCyc pathway diagram

Processes:
1. thiocyanate + SAM => methyl thiocyanate + SAH
   catalysed by: thiocyanate methyltransferase
2. a thiol + SAM => a methyl thioether + H+ + SAH
   catalysed by: thiol methyltransferase; thiol S-methyltransferase

This is the pathway sulfur volatiles biosynthesis

Identifier: PWY-6736
